Reaction: beta-D-ribosylnicotinate (MNXM1102169) + H2O (WATER) = D-ribose (MNXM1108051) + H(+) (MNXM1) + nicotinate (MNXM274)
Mass and charge balanced.
Compounds:
- beta-D-ribosylnicotinate (MNXM1102169; chebi:58527), C11H13NO6, charge 0, SMILES O=C([O-])C1=CC=C[N+]([C@@H]2O[C@H](CO)[C@@H](O)[C@H]2O)=C1
- H2O (WATER; mnx:WATER), H2O, charge 0, SMILES [H]O[H]
- D-ribose (MNXM1108051; chebi:47013), C5H10O5, charge 0, SMILES OC[C@H]1OC(O)[C@H](O)[C@@H]1O
- H(+) (MNXM1; mnx:PROTON), H, charge 1, SMILES [H+]
- nicotinate (MNXM274; chebi:32544), C6H4NO2, charge -1, SMILES O=C([O-])C1=CN=CC=C1

The same reaction in each source database:
- KEGG: Nicotinate D-ribonucleoside + H2O <=> Nicotinate + D-Ribose
- ModelSEED: H2O + Nicotinate D-ribonucleoside = H+ + D-Ribose + Niacin

Names: nicotinate D-ribonucleoside ribohydrolase; uridine nucleosidase
EC numbers: 3.2.2.3 (uridine nucleosidase)
Source identifiers: KEGG R10046, ModelSEED rxn39982
MetaNetX MNXR113431
